EFNB1: pathway-derived functional interactions
Reactome functional interaction network. Organism: Homo sapiens.

- EFNB1 acts on [activation, same complex, shared input] PAK1.
- EFNB1 acts on [activation] CRK, HRAS, KRAS, MAP2K1, MAP3K7, MAP4K4, NRAS, PIK3CA, PIK3R1, ROCK1, RRAS, SYNJ1.
- EFNB1 acts on [catalysis, same complex, shared input] GIT1.
- EFNB1 acts on [catalysis] MYL12A.
- EFNB1 acts on and is acted on by [activation, same complex, shared input] FYN, SRC.
- EFNB1 acts on and is acted on by [activation, same complex] BLK, FGR, HCK, LCK, LYN, YES1.
- EFNB1 inhibits (-) [inhibition] PTK2.
- EFNB1 is acted on by [activation, same complex, shared input] DNM1.
- EFNB1 is acted on by [activation] PTPN13.
- EFNB1 is acted on by [catalysis] MMP2, MMP9.
- EFNB1 is functionally linked, without direction, to [activation, catalysis, inhibition, same complex, shared input] RAC1.
- EFNB1 is functionally linked, without direction, to [activation, inhibition] CDC42.
- EFNB1 is functionally linked, without direction, to [same complex, shared input] AP2A1, AP2A2, AP2B1, AP2M1, AP2S1, ARHGEF7, EPHB1, EPHB2, EPHB3, EPHB4, EPHB6, GRB2, GRB7, ITSN1, KALRN, NCK1, NCK2, PAK3, PXN, RASA1, RGS3, SDCBP, SHC1, TIAM1, WASL.
- EFNB1 is functionally linked, without direction, to [shared input] EFNA1, EFNA2, EFNA3, EFNA4, EFNA5, EFNB2, EFNB3, EPHA1, EPHA10, EPHA2, EPHA3, EPHA4, EPHA5, EPHA6, EPHA7, EPHA8.